Text mining of the figure suggests these Homo sapiens genes: MTA1, MTOR, CCND1

Caption: Schematic representation of MTA1/mTOR pathway in prostate cancer. MTA1 overexpression in R26MTA1; Ptenf/f preclinical model of prostate cancer leads to hyperactivation of mTOR resulting in phosphorylation of downstream target proteins such as S6K and 4EBP1 and CyclinD1. These changes promote cell growth, proliferation, and survival. Gnetin C, plant-derived stilbene, inhibits MTA1-associated mTOR pathway activation resulting in antitumor activity
Paper: The Therapeutic Efficacy and Mechanism of Action of Gnetin C, a Natural Compound from the Melinjo Plant, in a Preclinical Mouse Model of Advanced Prostate Cancer. Gisella Campanelli, et al. Cancers (Basel). 2024 Apr;16(7). PMC11010822, F7
Pathway figure: MTA1/mTOR pathway in prostate cancer
